MNXR181808: aldehyde dehydrogenase [NAD(P)+]

Reaction: (15Z)-tetracosenoate + NADPH = NADP(+) + tetracosanal + H2O
Not balanced or not checked.
Compounds:
- (15Z)-tetracosenoate (MNXM1108399; chebi:32392), C24H45O2, charge -1, SMILES CCCCCCCC/C=C\CCCCCCCCCCCCCC(=O)[O-]
- NADPH (MNXM738702; chebi:57783), C21H26N7O17P3, charge -4, SMILES NC(=O)C1=CN([C@@H]2O[C@H](COP(=O)([O-])OP(=O)([O-])OC[C@H]3O[C@@H](N4C=NC5=C4N=CN=C5N)[C@H](OP(=O)([O-])[O-])[C@@H]3O)[C@@H](O)[C@H]2O)C=CC1
- NADP(+) (MNXM5; chebi:58349), C21H25N7O17P3, charge -3, SMILES NC(=O)C1=CC=C[N+]([C@@H]2O[C@H](COP(=O)([O-])OP(=O)([O-])OC[C@H]3O[C@@H](N4C=NC5=C4N=CN=C5N)[C@H](OP(=O)([O-])[O-])[C@@H]3O)[C@@H](O)[C@H]2O)=C1
- tetracosanal (MNXM83810; chebi:169310), C24H48O, charge 0, SMILES CCCCCCCCCCCCCCCCCCCCCCCC=O
- H2O (WATER; mnx:WATER), H2O, charge 0, SMILES [H]O[H]
EC numbers: 1.2.1.5 (aldehyde dehydrogenase [NAD(P)(+)])

The same reaction in each source database:
- ModelSEED rxn36491 (aldehyde dehydrogenase [NAD(P)+]; ALDEHYDE-DEHYDROGENASE-NADORNOP+-RXN.c.metaexp.CPD-14268_CPD-7885_NADP_NADPH; ALDH; aldehyde:NAD(P)+ oxidoreductase): H2O + NADP + tetracosanal = NADPH + 4 H+ + Nervonic acid
